Caption: Brown shows the general pathway of differentiation of neutrophils and mononuclear cells in healthy individuals. Hematopoietic stem cells (HSC) differentiate into common myeloid progenitors (CMP), then into granulocytes macrophage progenitors (GMP), which give rise to mature neutrophils via sequential steps of differentiation involving myeloblasts (MB), promyelocytes (PM), myelocytes (MC), metamyelocytes (MM), and band forms (BF). Differentiation of macrophages (MΦ) and DCs involve macrophage/dendritic cell progenitors (MDP), DC progenitors (CDP), pre-cDCs, as well as several types of monocytes. In cancer (blue), tumor-derived factors regulate various molecular pathways, including upregulation of RORC1, which affect all steps of granulocytic and monocytic cell differentiation. RORC1 promotes the accumulation of immature pathologically activated PMN-MDSC neutrophils for the expense of mature PMN. M-MDSCs differentiate to TAM in the tumor site. RORC1 promotes polarization toward the M2 phenotype of TAM.
Paper: ROR1C Regulates Differentiation of Myeloid-Derived Suppressor Cells. Dmitry Gabrilovich, et al. Cancer Cell. 2015 Aug 10;28(2):147-149. PMC4669045, F1
Pathway figure: ROR1C Regulates Differentiation of Myeloid-Derived Suppressor Cells
